Source: MetaCrop pathway diagram (crop plants)
Compartment: cytosol

Processes:
1. L-lactate + NAD+ <=> pyruvate + NADH
   catalysed by: L-lactate dehydrogenase (EC 1.1.1.27)
2. pyruvate => CO2 + acetaldehyde
   catalysed by: pyruvate decarboxylase (EC 4.1.1.1)
3. NADH + acetaldehyde <=> NAD+ + ethanol
   catalysed by: alcohol dehydrogenase (EC 1.1.1.1)

Pathway name: Fermentation
